Text mining of the figure suggests these Homo sapiens genes: ATG16L1, SNAR-E, ATG7, ATG10, ATG5, UVRAG, VAMP8

Caption: Signaling mechanisms proposed for the mammalian autophagy pathway. Numerous molecular events are needed to activate the autophagy pathway, including initiation, nucleation, elongation, autophagosome maturation, and cargo degradation. 1) Initiation and nucleation: an autophagic isolation membrane is generated from several sources, such as the ER membrane, mitochondria (MT), and the plasma membrane (PM) derived from Atg16L1 precursors. Homotypic fusion of the Atg16L1 precursor is regulated by the SNARE protein VAMP7 together with partner SNAREs; this is an essential event in the early phases of autophagy. 2) Elongation: expansion of the autophagic membrane is required for the conjugation system to form phagophore structures. (a) Atg 16 non-covalently conjugates with the Atg5 and Atg12 covalent complex, which functions as an E3-like enzyme; (b) the Atg5/12/16 complex activates the conversion of LC3 into LC3. 3) Maturation and cargo degradation: the autophagosome fuses with the late endosomal/multivesicular body to make intermediates called amphisomes, which ultimately results in formation of the autolysosome via fusion with the lysosome. The autophagosomal SNARE Syntaxin 17 interacts with the endosomal/lysosomal SNARE VAMP8 via SNAP-29, which results in autophagosome-late endosome/lysosome fusion. Formation of the am-phisome and autolysosome is dependent on Rab7 GTPase activation by UVRAG-class C complex.
Paper: Crosstalk between Autophagy and Inflammasomes. Jae-Min Yuk, et al. Mol Cells. 2013 Nov 30;36(5):393-399. PMC3887939, Fig. 1
Pathway figure: Signaling mechanisms proposed for the mammalian autophagy pathway
